MNXR185467: reaction in the MetaNetX namespace

Reaction: (13S)-hydroperoxy-(9Z,11E)-octadecadienoate (MNXM1104179) = (omega5Z)-etheroleate (MNXM819042) + H2O (WATER)
Mass and charge balanced.
Compounds:
- (13S)-hydroperoxy-(9Z,11E)-octadecadienoate (MNXM1104179; chebi:57466), C18H31O4, charge -1, SMILES CCCCC[C@@H](/C=C/C=C\CCCCCCCC(=O)[O-])OO
- (omega5Z)-etheroleate (MNXM819042; metacycM:CPD-21299), C18H29O3, charge -1, SMILES CCCC/C=C\O/C=C/C=C\CCCCCCCC(=O)[O-]
- H2O (WATER; mnx:WATER), H2O, charge 0, SMILES [H]O[H]
EC numbers: 4.2.1.M20

The same reaction in each source database:
- MetaCyc RXN-19664: (13S)-HPODE => (omega5Z)-etheroleate + H2O
- ModelSEED rxn43981: 13(S)-HPODE = H2O + (9Z,11E,1'E)-12-(1'Z-hexenyloxy)-9,11-dodecadienoate
